Phloem, root
Oryza sativa, GreenCells

Tissue: root

Markers from single-cell data (lncRNA) (22):
- OSAT_LNC001556
- LOC_Os04r24515
- OSAT_LNC000524
- OSAT_LNC000333
- XLOC_001309
- OSAT_LNC001578
- OSAT_LNC001752
- OSAT_LNC000162
- OSAT_LNC000124
- OSAT_LNC001862
- OSAT_LNC000163
- OSAT_LNC001918
- OSAT_LNC001335
- XLOC_001496
- XLOC_000829
- XLOC_000875
- XLOC_001043
- XLOC_000995
- OSAT_LNC001135
- OSAT_LNC001233
- OSAT_LNC001451
- XLOC_001358
